SKI7 (SGD:S000005602)
Organism: Saccharomyces cerevisiae S288C
Type: Gene Ontology causal activity model

Annotated activities:
- SKI7 has GTP binding [direct assay: PMID 26051716]
- SKI7 acts in protein catabolic process [genetic interaction: PMID 27481473]
- SKI7 acts in nuclear-transcribed mRNA catabolic process [mutant phenotype: PMID 11532933]
- SKI7 acts in nuclear-transcribed mRNA catabolic process, 3'-5' exonucleolytic nonsense-mediated decay [genetic interaction: PMID 12769863]
- SKI7 acts in nuclear-transcribed mRNA catabolic process, non-stop decay [mutant phenotype: PMID 17660569]
- SKI7 acts in nonfunctional rRNA decay [mutant phenotype: PMID 19481524]
- SKI7 has protein-containing complex binding; input Ski complex [direct assay: PMID 11532933]
- SKI7 has protein-containing complex binding; input cytoplasmic exosome (RNase complex) [direct assay: PMID 11532933]
- SKI7 has protein-macromolecule adaptor activity; input Ski complex; input cytoplasmic exosome (RNase complex) [mutant phenotype: PMID 11532933]
Other statements:
- SKI7 (located in cytoplasm) [direct assay: PMID 11532933]
- SKI7 (located in cytosol) [high throughput direct assay: PMID 26928762]